Automatic matches of the figure's words to Homo sapiens gene names (unchecked): PPP1CA, PPIA, PPP1CB, ERVK-9, ERVK-11, ERVK-19

Caption: The life cycle of SARS-CoV-2 in the host cells. The S glycoprotein of the virion binds to the cellular receptor angiotensin-converting enzyme (ACE2) and enters the target cell through an endosomal pathway. Following the entry, the viral RNA is translated to produce pp1a and pp1ab, which are then cleaved by the proteases (RdRp, PLpro, and 3CLpro). During the RNA replication and transcription, genomic RNA and structural proteins (N, M, E, and S) were produced. Following the production of SARS-CoV-2 structural proteins, nucleocapsids are assembled in the cytoplasm and followed by budding into the lumen of the endoplasmic reticulum (ER)–Golgi intermediate compartments. Virions are then released from the infected cell through exocytosis. Red lines indicate possible antiviral mechanisms of bioactive compounds (figure created with Biorender.com).
Paper: Antiviral and Anti-Inflammatory Plant-Derived Bioactive Compounds and Their Potential Use in the Treatment of COVID-19-Related Pathologies. Purvi Trivedi, et al. J Xenobiot. 2022 Dec;12(4):289-306. PMC9589987, F2
Pathway figure: Antiviral and Anti-Inflammatory Plant-Derived Bioactive Compounds and Their Potential Use in the Treatment of COVID-19-Related Pathologies
